Equation: 3-maleylpyruvate = 3-fumarylpyruvate
Left side:
- 3-maleylpyruvate [3-maleylpyruvate(2−)]: CHEBI:16727; formula C7H4O6, charge -2; SMILES O=C([O-])/C=C\C(=O)CC(=O)C(=O)[O-]
Right side:
- 3-fumarylpyruvate [3-fumarylpyruvate(2−)]: CHEBI:16854; formula C7H4O6, charge -2; SMILES O=C([O-])/C=C/C(=O)CC(=O)C(=O)[O-]
Reaction SMILES (left to right): O=C([O-])/C=C\C(=O)CC(=O)C(=O)[O-]>>O=C([O-])/C=C/C(=O)CC(=O)C(=O)[O-]
Status: approved, chemically balanced.

Enzymes curated in Swiss-Prot (2 proteins, 2 organisms):
- Ralstonia sp: nagL (O86043; experimental; PMID:11133965)
- Klebsiella pneumoniae: mhbI (P80580)

Literature: PMID:11133965

Enzyme classification: EC 5.2.1.4, maleylpyruvate isomerase
Gene Ontology function: GO:0050077 maleylpyruvate isomerase activity
Cross-references: MetaCyc MALEYLPYRUVATE-ISOMERASE-RXN; KEGG R03868
Rhea entry RHEA:17393.
